Nutritional Programming in the Rat Is Linked to Long-Lasting Changes in Nutrient Sensing and Energy Homeostasis in the Hypothalamus
Nutritional Programming in the Rat Is Linked to Long-Lasting Changes in Nutrient Sensing and Energy Homeostasis in the Hypothalamus. Ricardo Orozco-Solís, et al. PLoS One. 2010;5(10):e13537. PMC2958833, F2

(A) Insulin signaling pathway with emphasis on its role in regulating energy homeostasis and nutrient sensing. Lines with end arrows indicate activation, whereas those with perpendicular bars at the end indicate inhibition. Genes exhibiting altered hypothalamic mRNA expression levels in LP rats are represented in shady boxes. (B) Coordinated regulation of energy metabolism and the circadian clock. The diagram illustrates how PGC-1α and nuclear receptors recruit protein complexes and bind, on one hand, to NR response elements (NRREs) within the promoter region of target genes regulating energy metabolism and, on the other hand, to CLOCK and Bmal1, the core genes of the circadian clock. Through the coordinated regulation of the circadian clock and energy metabolism, PGC-1α, RORα and REV-ERBα play an essential role in the adaptation of metabolic gene expression to the temporal availability of nutrients. We found that the expression of the two former genes as well as that of GR, CLOCK and several other NR was permanently altered by perinatal protein restriction. LR = Leptin receptor; IR = Insulin receptor; TrkR = tyrosine kinase receptor.

Automatic matches of the figure's words to Homo sapiens gene names (unchecked): JAK2, PDK1, GSK3B, TSC2, TSC1, RHEB, BDNF, RICTOR, GRB2, ELK1, RORA, RXRA, PPARA, CLOCK, BMAL1
